Disease: Cystathioninuria
KEGG disease H00182
Category: Inherited metabolic disorder

Hereditary cystathioninuria is caused by deficiency of the activity of cystathionine gamma-lyase, which is normally required for the conversion of methionine into cysteine. Patients with cystathioninuria may have mild to moderate hyperhomocysteinemia.

Genes
- CTH (cystathionine gamma-lyase)

Pathways
- Cysteine and methionine metabolism (hsa00270)

Networks
- Methionine metabolism (nt06030)

Classification
- Human diseases in ICD-11 classification > 05 Endocrine, nutritional or metabolic diseases > Metabolic disorders > Inborn errors of metabolism > 5C50  Inborn errors of amino acid or other organic acid metabolism
- Pathway-based classification of diseases > Amino acid metabolism > nt06030  Methionine metabolism

Cross-references
- ICD-11: 5C50.B
- MeSH: C535408
- OMIM: 219500

References
- Finkelstein JD. Inborn errors of sulfur-containing amino acid metabolism. J Nutr 136:1750S-1754S (2006) doi:10.1093/jn/136.6.1750S
- Wang J and Hegele RA. Genomic basis of cystathioninuria (MIM 219500) revealed by multiple mutations in cystathionine gamma-lyase (CTH). Hum Genet 112:404-8 (2003) doi:10.1007/s00439-003-0906-8
